# 9(S)-HPOT <=> 9-Oxononanoic acid + 3,6-Nonadienal
KEGG reaction R07868

Equation
9(S)-HPOT <=> 9-Oxononanoic acid + 3,6-Nonadienal

Compounds
9(S)-HPOT (C16321, C18H30O4)
9-Oxononanoic acid (C16322, C9H16O3)
3,6-Nonadienal (C16323, C9H14O)

Substrate-product pairs
9(S)-HPOT / 3,6-Nonadienal (RC01950)
9(S)-HPOT / 9-Oxononanoic acid (RC02104)

Pathways
alpha-Linolenic acid metabolism (map00592)
Biosynthesis of secondary metabolites (map01110)

Orthologs
hydroperoxide lyase (HPL, CYP74B24, K10528)
